Candidate Homo sapiens genes, from OCR of the figure and alias matching: SHH, IHH, DHH, SMO, NOTCH1, NOTCH4, NOTCH3, NOTCH2, GLI2, SUFU, TAM

Caption: Key developmental and inflammatory signaling pathways involved in PDAC TME. The JAK/STAT pathway is commonly activated by cytokines such as IL-6, leading to phosphorylation and nuclear translocation of STAT proteins, which regulate genes involved in inflammation, immune suppression, and tumor cell survival. The Hedgehog pathway, initiated by ligands like Sonic Hedgehog (SHH), signals through the PTCH-SMO-GLI axis and plays a central role in stromal activation, fibrosis, and maintenance of the TME. The Notch pathway is activated by ligand-receptor interactions between neighboring cells, leading to cleavage of the Notch intracellular domain (NICD) and transcriptional activation of target genes that regulate cell fate, proliferation, and stemness. Dysregulation of these pathways contributes to PDAC tumor growth, stromal remodeling, and resistance to conventional therapies
Paper: Signaling pathway mechanisms in pancreatic ductal adenocarcinoma tumor microenvironment and emerging targeting strategies for improved prognosis. Tosin Akinsipe, et al. Oncol Rev. 2026 May 29;20(NA). PMC13260488, F2
Pathway figure: Key developmental and inflammatory signaling pathways involved in PDAC TME
